Relations of Homo sapiens PCAT6 in Comparative Toxicogenomics Database, through Pathway Commons

PCAT6 is affected by acrylamide [PMID 32763439]; cadmium dichloride [PMID 26472689]; fipronil [PMID 28991164]; gold molecular entity [PMID 34973136]; nickel atom [PMID 24768652, 25583101]; rotenone [PMID 29955902]; thimerosal [PMID 27188386]; titanium dioxide [PMID 34973136]; valproic acid [PMID 25979313, 28001369].